MNXR117798: 5-methyltetrahydrosarcinapterin:corrinoid/iron-sulfur protein Co-methyltransferase

Reaction: 5,6,7,8-tetrahydrosarcinapterin (MNXM1462) + a [methyl-Co(III) corrinoid Fe-S protein] (MNXM8875) = a [Co(I) corrinoid Fe-S protein] (MNXM147400) + H(+) (MNXM1) + 5-methyltetrahydrosarcinapterin (MNXM38238)
Mass and charge balanced.
EC numbers: 2.1.1.245 (5-methyltetrahydrosarcinapterin:corrinoid/iron-sulfur protein Co-methyltransferase)

The same reaction in each source database:
- MetaCyc RXN-12908: a [methyl-Co(III) corrinoid Fe-S protein] + tetrahydrosarcinapterin <=> a [Co(I) corrinoid Fe-S protein] + 5-methyl-tetrahydrosarcinapterin + H+
